Pathway figure: slpr, encoding Drosophila MLK, is the MKKK for the Jun kinase pathway during dorsal closure in the fly
Paper: Activation of the JNK pathway during dorsal closure in Drosophila requires the mixed lineage kinase, slipper. Beth Stronach, et al. Genes Dev. 2002 Feb 1;16(3):377-387. PMC155330, F7
Automatic matches of the figure's words to Homo sapiens gene names (unchecked): CDC42, GCK, MSN, ATF2

Caption: slpr, encoding Drosophila MLK, is the MKKK for the Jun kinase pathway during dorsal closure in the fly. A canonical signaling pathway is indicated at left. Examples of mammalian proteins participating at each step are indicated at right. In Drosophila, dorsal closure involves signaling through the JNK pathway to control gene expression and cell sheet morphogenesis. Although the initiating signal is not known, it is likely that an early event is activation of dRac1, which by analogy to signal transduction with mammalian MKKKKs, participates with Msn to activate Slpr, the JNKKK. Sequential phosphorylation events through the kinase module, Slpr, Hep, and Bsk, lead to activation of dJun, regulation of gene expression, and cell sheet movement.
